norlevorphanol
organism not stated, Comparative Toxicogenomics Database, MeSH C054116

Interactions in context:
- [CYP2D6 protein results in increased metabolism of 3-methoxymorphinan] which results in increased chemical synthesis of norlevorphanol (PMID 21606622)
- [CYP3A4 protein results in increased metabolism of Dextrorphan] which results in increased chemical synthesis of norlevorphanol (PMID 21606622)
